Subunit: S100A7
Organism: Homo sapiens

Complexes listed under this subunit:
1. S100A7 x2 [PDB; PDB:3psr, PDB:1psr]